NQO1: innate immunity interactions
Curated in InnateDB. Organism: Homo sapiens.

NQO1 interacts with NFE2L2 (transcriptional regulation; NQO1 dna). chromatin immunoprecipitation assay, epithelial cell, bronchial epithelial cell line, PMID 20309604
YY1 interacts with NQO1 (physical association; NQO1 dna). chromatin immunoprecipitation assay, epithelial cell, bronchial epithelial cell line, PMID 20309604